MNXR146641: reaction in the MetaNetX namespace

Reaction: UDP + aldehydo-N-acetyl-D-mannosamine + H(+) = UDP-N-acetyl-alpha-D-glucosamine + H2O
Mass and charge balanced.
EC numbers: 3.2.1.183 (UDP-N-acetylglucosamine 2-epimerase (hydrolyzing)); 5.1.3.14 (UDP-N-acetylglucosamine 2-epimerase (non-hydrolyzing))

The same reaction in each source database:
- Rhea 30683: UDP-N-acetyl-alpha-D-glucosamine + H2O = aldehydo-N-acetyl-D-mannosamine + UDP + H(+)
- SABIO-RK 869: H2O + UDP-N-acetyl-D-glucosamine = UDP + N-Acetyl-D-mannosamine
